Organism: Escherichia coli K-12
Cofactors: Magnesium
EC: 2.7.4.3

## Function
Involved in ATP binding. Catalyzes the reversible transfer of the terminal phosphate group between ATP and AMP. This small ubiquitous enzyme involved in the energy metabolism and nucleotide synthesis, is essential for maintenance and cell growth.

## Reactions catalysed
Adenosine monophosphate => Adenosine triphosphate + Adenosine diphosphate

Enzyme or complex: adenylate kinase (Adenylate kinase, adk, UniProt P69441)